Bcl2: innate immunity interactions
Curated in InnateDB. Organism: Mus musculus.

Bcl2 interacts with Becn1 (physical association). anti tag coimmunoprecipitation, fibroblast, embryonic fibroblast cell line, PMID 18281291; coimmunoprecipitation, macrophage, ascites, PMID 18772134; anti bait coimmunoprecipitation, PMID 22258505; affinity chromatography technology, PMID 18281291; affinity chromatography technology, PMID 18772134
Bcl2 interacts with Bnip3 (physical association). coimmunoprecipitation, fibroblast, embryonic fibroblast cell line, PMID 18281291; affinity chromatography technology, PMID 18281291
Bcl2 interacts with Cebpb (physical association; Bcl2 dna). chromatin immunoprecipitation assay, common myeloid progenitor, bone marrow, PMID 18987666
Bcl2 interacts with Irf8 (physical association; Irf8 dna, Bcl2 dna). electrophoretic mobility supershift assay, lymphocyte, bone marrow cell line, PMID 14656881
Bcl2 interacts with Myd88 (physical association). coimmunoprecipitation, macrophage, ascites, PMID 18772134; affinity chromatography technology, PMID 18772134
Bcl2 interacts with Nfkb1 (physical association; Bcl2 dna). chromatin immunoprecipitation assays, B cell, spleen, PMID 16982684; chromatin immunoprecipitation assay, common myeloid progenitor, bone marrow, PMID 18987666
Bcl2 interacts with Sp1 (physical association; Bcl2 dna). chromatin immunoprecipitation assays, B cell, spleen, PMID 16982684
Bcl2 interacts with Stat3 (physical association; Bcl2 dna). chromatin immunoprecipitation array, CD4-positive, alpha-beta T cell, spleen, PMID 20493732
Bcl2 interacts with Ticam1 (physical association). coimmunoprecipitation, macrophage, ascites, PMID 18772134; affinity chromatography technology, PMID 18772134
Bcl2 physically interacts with Hras1 (physical interaction). coimmunoprecipitation, T cell, lymphoid cell line, PMID 10490827
Bcl2 physically interacts with Stat6 (physical interaction; Bcl2 dna). chromatin immunoprecipitation assays, mast cell, bone marrow, PMID 12244176
Cebpa interacts with Bcl2 (physical association; Cebpa dna, Bcl2 dna). chromatin immunoprecipitation assay, mononuclear cell, bone marrow, PMID 21813505; chromatin immunoprecipitation assay, common myeloid progenitor, bone marrow, PMID 18987666
Nfkb2 interacts with Bcl2 (physical association; Bcl2 dna). chromatin immunoprecipitation assays, B cell, spleen, PMID 16982684
Phosphorylation of Bcl2 by MAPK1 (phosphorylation; MAPK1 as enzyme, Bcl2 as enzyme target). protein kinase assay, PMID 10677502
Phosphorylation of Bcl2 by MAPK3 (phosphorylation; MAPK3 as enzyme, Bcl2 as enzyme target). protein kinase assay, PMID 10677502
Rel interacts with Bcl2 (physical association; Bcl2 dna). chromatin immunoprecipitation assays, B cell, spleen, PMID 16982684
Rela interacts with Bcl2 (physical association; Bcl2 dna). chromatin immunoprecipitation assays, B cell, spleen, PMID 16982684; chromatin immunoprecipitation assay, mononuclear cell, bone marrow, PMID 21813505; chromatin immunoprecipitation assay, common myeloid progenitor, bone marrow, PMID 18987666; chromatin immunoprecipitation assay, T cell, spleen, PMID 23578476
Relb interacts with Bcl2 (physical association; Bcl2 dna). chromatin immunoprecipitation assays, B cell, spleen, PMID 16982684